Protein-protein interaction network
Bioinformatics analysis to determine the prognostic value and prospective pathway signaling of miR-126 in non-small cell lung cancer. Zichen Jiao, et al. Ann Transl Med. 2020 Dec;8(24):1639. PMC7812220, F9

Protein-protein interaction network. (A) Protein-protein interaction network of hub genes of hsa-miR-126-5p-related DEGs; (B) a significant module selected from the protein-protein interaction network of hsa-miR-126-5p-related DEGs. Red and yellow represent the top 10 hub genes. The darker the color, the stronger the association with other genes in the PPI network. The lines represent interaction relationship between nodes. DEGs, differentially expressed genes.

Candidate Homo sapiens genes, from OCR of the figure and alias matching: TPX2, FUT3, AOC3, PODXL, SULF1, NUF2, ANLN, EMCN, SELE, KLF2, ITGA1, COL11A1, FAP, LYVE1, TEK, MMP13, PLOD2, HMMR, PPBP, MMP10, PTOS2, FHL2, LIFR, ATF3, KIF15, BUB1B, CDCA7, CCNB1, KIF14, MELK, TCF21, APOLD1, NCAPG
